Reaction: H+ + NADPH + Cyclohex-2-enone <-> NADP+ + Cyclohex-2-en-3-ol (SABIO-RK)

Mus musculus: carbonyl reductase (NADPH) (EC 1.1.1.184).
  Cyclohex-2-enone + H+ + NADPH => NADP+ + Cyclohex-2-en-3-ol; rate law Michaelis-Menten; pH 7, 25 °C; concentration(NADPH) 0.0001 M, Km(Cyclohex-2-enone) 0.00033 M, Vmax/Km(Cyclohex-2-enone) 0.08667 katal M^-1 g^-1, Vmax 2.883e-05 katal g^-1